Epinephrine
Bos taurus, Comparative Toxicogenomics Database, MeSH D004837

Epinephrine results in increased phosphorylation of protein:
- RAP1A, VASP (PMID 22144680)

Interactions in context:
- Simvastatin inhibits the reaction [Epinephrine results in increased phosphorylation of RAP1A protein] (PMID 22144680)
- Simvastatin inhibits the reaction [Epinephrine results in increased phosphorylation of VASP protein] (PMID 22144680)
